(E)-2-((N-methylformamido) methylene)succinate + 2 H2O + H(+) = succinate semialdehyde + methylamine + formate + CO2
Rhea reaction RHEA:57032

Left side:
- (E)-2-((N-methylformamido) methylene)succinate [(E)-2-((N-methylformamido)methylene) succinate]: CHEBI:141414; formula C7H7NO5, charge -2; SMILES CN(C=O)/C=C(\CC(=O)[O-])C(=O)[O-]
- H(+) [hydron]: CHEBI:15378; formula H, charge 1; SMILES [H+]
- 2 x H2O [water]: CHEBI:15377; formula H2O, charge 0; SMILES O
Right side:
- succinate semialdehyde [4-oxobutanoate]: CHEBI:57706; formula C4H5O3, charge -1; SMILES O=CCCC(=O)[O-]
- methylamine [methylammonium]: CHEBI:59338; formula CH6N, charge 1; SMILES C[NH3+]
- formate: CHEBI:15740; formula CHO2, charge -1; SMILES O=C[O-]
- CO2 [carbon dioxide]: CHEBI:16526; formula CO2, charge 0; SMILES O=C=O
Reaction SMILES (left to right): CN(C=O)/C=C(\CC(=O)[O-])C(=O)[O-].[H]O[H].[H]O[H].[H+]>>O=CCCC(=O)[O-].C[NH3+].[H]C(=O)[O-].O=C=O
Status: approved, chemically balanced.

Enzymes curated in Swiss-Prot (1 proteins, 1 organisms):
- Acinetobacter baylyi (strain ATCC 33305 / BD413 / ADP1): tgnD, (E)-2-((N-methylformamido)methylene)succinate hydrolase (Q6F9F4; experimental; PMID:29686076)

Literature: PMID:29686076
